Curated chemical-gene interactions, Comparative Toxicogenomics Database (part 37 of 72)
Organism: Homo sapiens

- [Air Pollutants results in increased abundance of the compound] which results in decreased expression of MRPL12 mRNA (PMID 38156290)
- [Air Pollutants results in increased abundance of the compound] which results in decreased expression of MRPL13 mRNA (PMID 37586242)
- [Air Pollutants results in increased abundance of the compound] which results in decreased expression of MRPL14 mRNA (PMID 37586242)
- [Air Pollutants results in increased abundance of the compound] which results in decreased expression of MRPL15 mRNA (PMID 37586242)
- [Air Pollutants results in increased abundance of the compound] which results in decreased expression of MRPL16 mRNA (PMID 37586242)
- [Air Pollutants results in increased abundance of the compound] which results in decreased expression of MRPL22 mRNA (PMID 37586242)
- [Air Pollutants results in increased abundance of the compound] which results in decreased expression of MRPL27 mRNA (PMID 37586242)
- [Air Pollutants results in increased abundance of the compound] which results in decreased expression of MRPL28 mRNA (PMID 38156290)
- [[Gasoline co-treated with Ethanol] results in increased abundance of [the compound co-treated with Polycyclic Aromatic Hydrocarbons]] which results in decreased expression of MRPL3 mRNA (PMID 29432896)
- [Air Pollutants results in increased abundance of the compound] which results in decreased expression of MRPL32 mRNA (PMID 37586242)
- [[Gasoline co-treated with 1-Butanol] results in increased abundance of [the compound co-treated with Polycyclic Aromatic Hydrocarbons]] which results in decreased expression of MRPL32 mRNA (PMID 29432896)
- [[Gasoline co-treated with isobutyl alcohol] results in increased abundance of [the compound co-treated with Polycyclic Aromatic Hydrocarbons]] which results in decreased expression of MRPL32 mRNA (PMID 29432896)
- [Air Pollutants results in increased abundance of the compound] which results in decreased expression of MRPL33 mRNA (PMID 37586242)
- [Gasoline results in increased abundance of [the compound co-treated with Polycyclic Aromatic Hydrocarbons]] which results in decreased expression of MRPL33 mRNA (PMID 29432896)
- [Air Pollutants results in increased abundance of the compound] which results in decreased expression of MRPL34 mRNA (PMID 38156290)
- [[Gasoline co-treated with isobutyl alcohol] results in increased abundance of [the compound co-treated with Polycyclic Aromatic Hydrocarbons]] which results in decreased expression of MRPL35 mRNA (PMID 29432896)
- [Air Pollutants results in increased abundance of the compound] which results in decreased expression of MRPL36 mRNA (PMID 37586242)
- [[Gasoline co-treated with 1-Butanol] results in increased abundance of [the compound co-treated with Polycyclic Aromatic Hydrocarbons]] which results in increased expression of MRPL4 mRNA (PMID 29432896)
- [Air Pollutants results in increased abundance of the compound] which results in decreased expression of MRPL40 mRNA (PMID 37586242)
- [Air Pollutants results in increased abundance of the compound] which results in decreased expression of MRPL41 mRNA (PMID 38156290)
- [[Gasoline co-treated with Ethanol] results in increased abundance of [the compound co-treated with Polycyclic Aromatic Hydrocarbons]] which results in increased expression of MRPL41 mRNA (PMID 29432896)
- [Air Pollutants results in increased abundance of the compound] which results in decreased expression of MRPL42 mRNA (PMID 37586242)
- [Air Pollutants results in increased abundance of the compound] which results in decreased expression of MRPL43 mRNA (PMID 37586242)
- [Air Pollutants results in increased abundance of the compound] which results in decreased expression of MRPL46 mRNA (PMID 37586242)
- [Air Pollutants results in increased abundance of the compound] which results in decreased expression of MRPL48 mRNA (PMID 37586242)
- [Air Pollutants results in increased abundance of the compound] which results in decreased expression of MRPL52 mRNA (PMID 37586242)
- [Vehicle Emissions results in increased abundance of the compound] which results in decreased expression of MRPL52 mRNA (PMID 36877189)
- [[Gasoline co-treated with Ethanol] results in increased abundance of [the compound co-treated with Polycyclic Aromatic Hydrocarbons]] which results in increased expression of MRPL55 mRNA (PMID 29432896)
- [Gasoline results in increased abundance of [the compound co-treated with Polycyclic Aromatic Hydrocarbons]] which results in decreased expression of MRPL57 mRNA (PMID 29432896)
- [Air Pollutants results in increased abundance of the compound] which results in decreased expression of MRPL58 mRNA (PMID 37586242)
- [Air Pollutants results in increased abundance of the compound] which results in decreased expression of MRPS10 mRNA (PMID 37586242)
- [Air Pollutants results in increased abundance of the compound] which results in decreased expression of MRPS17 mRNA (PMID 37586242)
- [[Gasoline co-treated with 1-Butanol] results in increased abundance of [the compound co-treated with Polycyclic Aromatic Hydrocarbons]] which results in decreased expression of MRPS17 mRNA (PMID 29432896)
- [[Gasoline co-treated with isobutyl alcohol] results in increased abundance of [the compound co-treated with Polycyclic Aromatic Hydrocarbons]] which results in decreased expression of MRPS18C mRNA (PMID 29432896)
- [[Gasoline co-treated with isobutyl alcohol] results in increased abundance of [the compound co-treated with Polycyclic Aromatic Hydrocarbons]] which results in decreased expression of MRPS21 mRNA (PMID 29432896)
- [Air Pollutants results in increased abundance of the compound] which results in decreased expression of MRPS22 mRNA (PMID 37586242)
- [Air Pollutants results in increased abundance of the compound] which results in decreased expression of MRPS23 mRNA (PMID 37586242)
- [Air Pollutants results in increased abundance of the compound] which results in decreased expression of MRPS28 mRNA (PMID 37586242)
- [[Gasoline co-treated with 1-Butanol] results in increased abundance of [the compound co-treated with Polycyclic Aromatic Hydrocarbons]] which results in decreased expression of MRPS31 mRNA (PMID 29432896)
- [Air Pollutants results in increased abundance of the compound] which results in decreased expression of MRPS35 mRNA (PMID 37586242)
- [Air Pollutants results in increased abundance of the compound] which results in decreased expression of MRPS36 mRNA (PMID 37586242)
- [Air Pollutants results in increased abundance of the compound] which results in increased expression of MRPS6 mRNA (PMID 38156290)
- [Air Pollutants results in increased abundance of the compound] which results in decreased expression of MSANTD2 mRNA (PMID 37586242)
- [Air Pollutants results in increased abundance of the compound analog] which results in increased expression of MSC mRNA (PMID 38156290)
- [Air Pollutants results in increased abundance of the compound] which results in increased expression of MSC mRNA (PMID 38156290)
- [Air Pollutants results in increased abundance of the compound analog] which results in increased expression of MSC-AS1 mRNA (PMID 38156290)
- [Air Pollutants results in increased abundance of the compound] which results in decreased expression of MSC-AS1 mRNA (PMID 37586242)
- [Air Pollutants results in increased abundance of the compound] which results in increased expression of MSC-AS1 mRNA (PMID 38156290)
- [[Gasoline co-treated with 1-Butanol] results in increased abundance of [the compound co-treated with Polycyclic Aromatic Hydrocarbons]] which results in decreased expression of MSH3 mRNA (PMID 29432896)
- [[Gasoline co-treated with isobutyl alcohol] results in increased abundance of [the compound co-treated with Polycyclic Aromatic Hydrocarbons]] which results in decreased expression of MSH3 mRNA (PMID 29432896)
- [Air Pollutants results in increased abundance of the compound] which results in decreased expression of MSI2 mRNA (PMID 38156290)
- [Air Pollutants results in increased abundance of the compound] which results in increased expression of MSI2 mRNA (PMID 37586242)
- [Air Pollutants results in increased abundance of the compound analog] which results in decreased expression of MSLN mRNA (PMID 38156290)
- [Air Pollutants results in increased abundance of the compound] which results in decreased expression of MSLN mRNA (PMID 38156290)
- [Air Pollutants results in increased abundance of the compound] which results in increased expression of MSLN mRNA (PMID 37586242)
- [Vehicle Emissions results in increased abundance of the compound] which results in decreased expression of MSLN mRNA (PMID 36877189)
- [Air Pollutants results in increased abundance of the compound] which results in increased expression of MSMB mRNA (PMID 37586242)
- [Air Pollutants results in increased abundance of the compound] which results in decreased expression of MSMO1 mRNA (PMID 37586242)
- [[Gasoline co-treated with 1-Butanol] results in increased abundance of [the compound co-treated with Polycyclic Aromatic Hydrocarbons]] which results in increased expression of MSN mRNA (PMID 29432896)
- [Gasoline results in increased abundance of [the compound co-treated with Polycyclic Aromatic Hydrocarbons]] which results in increased expression of MSN mRNA (PMID 29432896)
- [Air Pollutants results in increased abundance of the compound] which results in increased expression of MSRA mRNA (PMID 38156290)
- [Air Pollutants results in increased abundance of the compound] which results in decreased expression of MSRB1 mRNA (PMID 38156290)
- [Air Pollutants results in increased abundance of the compound] which results in decreased expression of MSRB2 mRNA (PMID 37586242)
- 2-methyl-2H-pyrazole-3-carboxylic acid (2-methyl-4-o-tolylazophenyl)amide inhibits the reaction [the compound results in decreased expression of MSRB3 mRNA] (PMID 28655636)
- [Air Pollutants results in increased abundance of the compound] which results in decreased expression of MSRB3 mRNA (PMID 37586242)
- [Air Pollutants results in increased abundance of the compound] which results in increased expression of MST1 mRNA (PMID 38156290)
- [Air Pollutants results in increased abundance of the compound] which results in decreased expression of MSX1 mRNA (PMID 37586242)
- 2-methyl-2H-pyrazole-3-carboxylic acid (2-methyl-4-o-tolylazophenyl)amide inhibits the reaction [the compound results in increased expression of MT1A mRNA] (PMID 28655636)
- [Air Pollutants results in increased abundance of the compound] which results in increased expression of MT1E mRNA (PMID 38156290)
- 2-methyl-2H-pyrazole-3-carboxylic acid (2-methyl-4-o-tolylazophenyl)amide inhibits the reaction [the compound results in decreased expression of MT1F mRNA] (PMID 28655636)
- [Air Pollutants results in increased abundance of the compound analog] which results in increased expression of MT1F mRNA (PMID 38156290)
- [Air Pollutants results in increased abundance of the compound] which results in decreased expression of MT1F mRNA (PMID 37586242)
- [Air Pollutants results in increased abundance of the compound] which results in increased expression of MT1F mRNA (PMID 38156290)
- [[Gasoline co-treated with 1-Butanol] results in increased abundance of [the compound co-treated with Polycyclic Aromatic Hydrocarbons]] which results in increased expression of MT1F mRNA (PMID 29432896)
- [Air Pollutants results in increased abundance of the compound analog] which results in increased expression of MT1G mRNA (PMID 38156290)
- [Air Pollutants results in increased abundance of the compound] which results in increased expression of MT1G mRNA (PMID 38156290)
- [Air Pollutants results in increased abundance of the compound] which results in decreased expression of MT1H mRNA (PMID 37586242)
- [[Gasoline co-treated with 1-Butanol] results in increased abundance of [the compound co-treated with Polycyclic Aromatic Hydrocarbons]] which results in increased expression of MT1H mRNA (PMID 29432896)
- [Air Pollutants results in increased abundance of the compound] which results in decreased expression of MT1HL1 mRNA (PMID 37586242)
- [[Gasoline co-treated with 1-Butanol] results in increased abundance of [the compound co-treated with Polycyclic Aromatic Hydrocarbons]] which results in increased expression of MT1IP mRNA (PMID 29432896)
- [Air Pollutants results in increased abundance of the compound analog] which results in increased expression of MT1M mRNA (PMID 38156290)
- [Air Pollutants results in increased abundance of the compound] which results in decreased expression of MT1M mRNA (PMID 37586242)
- [Air Pollutants results in increased abundance of the compound] which results in increased expression of MT1M mRNA (PMID 38156290)
- [[Gasoline co-treated with 1-Butanol] results in increased abundance of [the compound co-treated with Polycyclic Aromatic Hydrocarbons]] which results in increased expression of MT1M mRNA (PMID 29432896)
- [Gasoline results in increased abundance of [the compound co-treated with Polycyclic Aromatic Hydrocarbons]] which results in increased expression of MT1M mRNA (PMID 29432896)
- [Air Pollutants results in increased abundance of the compound] which results in decreased expression of MT1X mRNA (PMID 37586242)
- [Air Pollutants results in increased abundance of the compound] which results in increased expression of MT1X mRNA (PMID 38156290)
- [[Gasoline co-treated with isobutyl alcohol] results in increased abundance of [the compound co-treated with Polycyclic Aromatic Hydrocarbons]] which results in decreased expression of MT1X mRNA (PMID 29432896)
- [Gasoline results in increased abundance of [the compound co-treated with Polycyclic Aromatic Hydrocarbons]] which results in decreased expression of MT1X mRNA (PMID 29432896)
- [Air Pollutants results in increased abundance of the compound] which results in increased expression of MT2A mRNA (PMID 38156290)
- [[Gasoline co-treated with isobutyl alcohol] results in increased abundance of [the compound co-treated with Polycyclic Aromatic Hydrocarbons]] which results in decreased expression of MT2A mRNA (PMID 29432896)
- [Air Pollutants results in increased abundance of the compound] which results in increased expression of MTA1 mRNA (PMID 37586242)
- [Air Pollutants results in increased abundance of the compound] which results in increased expression of MTA2 mRNA (PMID 37586242)
- [Air Pollutants results in increased abundance of the compound analog] which results in decreased expression of MTARC1 mRNA (PMID 38156290)
- [Air Pollutants results in increased abundance of the compound] which results in decreased expression of MTARC1 mRNA (PMID 38156290)
- [Air Pollutants results in increased abundance of the compound] which results in decreased expression of MTATP6P1 mRNA (PMID 38156290)
- [Air Pollutants results in increased abundance of the compound] which results in decreased expression of MTCH1 mRNA (PMID 37586242)
- [Air Pollutants results in increased abundance of the compound] which results in decreased expression of MTCL1 mRNA (PMID 37586242)
- [Air Pollutants results in increased abundance of the compound] which results in decreased expression of MTDH mRNA (PMID 37586242)
- [Gasoline results in increased abundance of [the compound co-treated with Polycyclic Aromatic Hydrocarbons]] which results in increased expression of MTDH mRNA (PMID 29432896)
- [Vehicle Emissions results in increased abundance of the compound] which results in increased expression of MTERF1 mRNA (PMID 36877189)
- [Air Pollutants results in increased abundance of the compound] which results in decreased expression of MTERF3 mRNA (PMID 37586242)
- [Air Pollutants results in increased abundance of the compound] which results in decreased expression of MTFR1 mRNA (PMID 37586242)
- [[Gasoline co-treated with isobutyl alcohol] results in increased abundance of [the compound co-treated with Polycyclic Aromatic Hydrocarbons]] which results in decreased expression of MTFR2 mRNA (PMID 29432896)
- [Air Pollutants results in increased abundance of [the compound co-treated with Nitrogen Dioxide]] which affects the expression of MTHFD1 mRNA (PMID 35091019)
- [Air Pollutants results in increased abundance of the compound analog] which results in increased expression of MTHFD1L mRNA (PMID 38156290)
- [Air Pollutants results in increased abundance of the compound] which results in increased expression of MTHFD1L mRNA (PMID 38156290)
- [[Gasoline co-treated with 1-Butanol] results in increased abundance of [the compound co-treated with Polycyclic Aromatic Hydrocarbons]] which results in increased expression of MTHFD1L mRNA (PMID 29432896)
- [Air Pollutants results in increased abundance of the compound analog] which results in increased expression of MTHFD2 mRNA (PMID 38156290)
- [Air Pollutants results in increased abundance of [the compound co-treated with Nitrogen Dioxide]] which affects the expression of MTHFD2 mRNA (PMID 35091019)
- [Air Pollutants results in increased abundance of the compound] which results in decreased expression of MTHFD2 mRNA (PMID 37586242)
- [Air Pollutants results in increased abundance of the compound] which results in increased expression of MTHFD2 mRNA (PMID 38156290)
- [[Gasoline co-treated with 1-Butanol] results in increased abundance of [the compound co-treated with Polycyclic Aromatic Hydrocarbons]] which results in increased expression of MTHFD2 mRNA (PMID 29432896)
- [Gasoline results in increased abundance of [the compound co-treated with Polycyclic Aromatic Hydrocarbons]] which results in increased expression of MTHFD2 mRNA (PMID 29432896)
- [Air Pollutants results in increased abundance of the compound] which results in decreased expression of MTIF2 mRNA (PMID 37586242)
- [Air Pollutants results in increased abundance of the compound] which results in increased expression of MTIF2 mRNA (PMID 38156290)
- [[Gasoline co-treated with isobutyl alcohol] results in increased abundance of [the compound co-treated with Polycyclic Aromatic Hydrocarbons]] which results in decreased expression of MTIF3 mRNA (PMID 29432896)
- [Air Pollutants results in increased abundance of the compound] which results in decreased expression of MTLN mRNA (PMID 37586242)
- [Air Pollutants results in increased abundance of the compound] which results in increased expression of MTLN mRNA (PMID 34015297)
- [Air Pollutants results in increased abundance of the compound] which results in decreased expression of MTM1 mRNA (PMID 37586242)
- [Air Pollutants results in increased abundance of the compound] which results in decreased expression of MTMR12 mRNA (PMID 37586242)
- [Air Pollutants results in increased abundance of the compound] which results in decreased expression of MTMR6 mRNA (PMID 37586242)
- [Air Pollutants results in increased abundance of the compound] which results in decreased expression of MTND3P10 mRNA (PMID 38156290)
- [Air Pollutants results in increased abundance of the compound] which results in decreased expression of MTND3P19 mRNA (PMID 38156290)
- [[Gasoline co-treated with 1-Butanol] results in increased abundance of [the compound co-treated with Polycyclic Aromatic Hydrocarbons]] which results in increased expression of MTND5P10 mRNA (PMID 29432896)
- [Air Pollutants results in increased abundance of the compound] which results in increased expression of MTOR mRNA (PMID 36442402)
- [Peanut Oil results in increased abundance of the compound] which results in decreased expression of MTOR mRNA (PMID 31026735)
- [Peanut Oil results in increased abundance of the compound] which results in decreased phosphorylation of MTOR protein (PMID 31026735)
- [Vehicle Emissions results in increased abundance of the compound] which results in increased expression of MTOR mRNA (PMID 36877189)
- [Air Pollutants results in increased abundance of the compound] which results in decreased expression of MTR mRNA (PMID 37586242)
- [Air Pollutants results in increased abundance of the compound] which results in decreased expression of MTRES1 mRNA (PMID 37586242)
- [Air Pollutants results in increased abundance of the compound] which results in increased expression of MTSS1 mRNA (PMID 37586242)
- [Air Pollutants results in increased abundance of the compound] which results in increased expression of MTSS2 mRNA (PMID 37586242)
- [[Gasoline co-treated with isobutyl alcohol] results in increased abundance of [the compound co-treated with Polycyclic Aromatic Hydrocarbons]] which results in decreased expression of MTURN mRNA (PMID 29432896)
- [Gasoline results in increased abundance of [the compound co-treated with Polycyclic Aromatic Hydrocarbons]] which results in increased expression of MTX2 mRNA (PMID 29432896)
- [Air Pollutants results in increased abundance of the compound] which results in decreased expression of MTX3 mRNA (PMID 37586242)
- [Air Pollutants results in increased abundance of the compound] which results in increased expression of MTX3 mRNA (PMID 38156290)
- 10-(6'-plastoquinonyl)decyltriphenylphosphonium inhibits the reaction [the compound results in decreased expression of MUC1 mRNA] (PMID 39393465)
- [Air Pollutants, Occupational results in increased abundance of the compound] which results in increased expression of MUC1 mRNA (PMID 31801686)
- [Air Pollutants results in increased abundance of the compound analog] which results in decreased expression of MUC1 mRNA (PMID 38156290)
- [Air Pollutants results in increased abundance of the compound] which results in decreased expression of MUC1 mRNA (PMID 38156290)
- [Air Pollutants results in increased abundance of the compound] which results in increased expression of MUC1 mRNA (PMID 37586242)
- [Gasoline results in increased abundance of [the compound co-treated with Polycyclic Aromatic Hydrocarbons]] which results in increased expression of MUC1 mRNA (PMID 29432896)
- necrostatin-1 inhibits the reaction [the compound results in decreased expression of MUC1 mRNA] (PMID 35247514)
- necrostatin-1 inhibits the reaction [the compound results in decreased expression of MUC1 protein] (PMID 35247514)
- [Air Pollutants results in increased abundance of the compound] which results in increased expression of MUC12 mRNA (PMID 37586242)
- [Air Pollutants results in increased abundance of the compound] which results in decreased expression of MUC15 mRNA (PMID 38200189)
- 10-(6'-plastoquinonyl)decyltriphenylphosphonium inhibits the reaction [the compound results in decreased expression of MUC16 mRNA] (PMID 39393465)
- 10-(6'-plastoquinonyl)decyltriphenylphosphonium inhibits the reaction [the compound results in decreased expression of MUC16 protein] (PMID 39393465)
- [Air Pollutants, Occupational results in increased abundance of the compound] which results in increased expression of MUC16 mRNA (PMID 31801686)
- necrostatin-1 inhibits the reaction [the compound results in decreased expression of MUC16 mRNA] (PMID 35247514)
- necrostatin-1 inhibits the reaction [the compound results in decreased expression of MUC16 protein] (PMID 35247514)
- [Air Pollutants results in increased abundance of the compound] which results in increased expression of MUC3A mRNA (PMID 37586242)
- 10-(6'-plastoquinonyl)decyltriphenylphosphonium inhibits the reaction [the compound results in decreased expression of MUC4 mRNA] (PMID 39393465)
- 10-(6'-plastoquinonyl)decyltriphenylphosphonium inhibits the reaction [the compound results in decreased expression of MUC4 protein] (PMID 39393465)
- [Air Pollutants results in increased abundance of the compound] which results in increased expression of MUC4 mRNA (PMID 37586242)
- necrostatin-1 inhibits the reaction [the compound results in decreased expression of MUC4 mRNA] (PMID 35247514)
- necrostatin-1 inhibits the reaction [the compound results in decreased expression of MUC4 protein] (PMID 35247514)
- SB 203580 inhibits the reaction [the compound results in increased expression of MUC4 mRNA] (PMID 28049186)
- SB 203580 inhibits the reaction [the compound results in increased expression of MUC4 protein] (PMID 28049186)
- [Vehicle Emissions results in increased abundance of the compound] which results in increased expression of MUC4 mRNA (PMID 36877189)
- 2-(4-nitrophenyl)-4-(4-fluorophenyl)-5-(4-pyridinyl)-1H-imidazole inhibits the reaction [[Smoke results in increased abundance of the compound] which results in increased expression of MUC5AC mRNA] (PMID 31944254)
- 3'-methoxy-4'-nitroflavone inhibits the reaction [the compound results in increased expression of MUC5AC mRNA] (PMID 19372248)
- A 967079 inhibits the reaction [[Smoke results in increased abundance of the compound] which results in increased expression of MUC5AC mRNA] (PMID 31944254)
- Afatinib inhibits the reaction [[Smoke results in increased abundance of the compound] which results in increased expression of MUC5AC mRNA] (PMID 31944254)
- [Air Pollutants, Occupational results in increased abundance of the compound] which results in increased expression of MUC5AC mRNA (PMID 31801686)
- [Air Pollutants results in increased abundance of the compound] which results in increased expression of MUC5AC mRNA (PMID 37586242)
- AZD 8931 inhibits the reaction [[Smoke results in increased abundance of the compound] which results in increased expression of MUC5AC mRNA] (PMID 31944254)
- pyrazolanthrone promotes the reaction [[Smoke results in increased abundance of the compound] which results in increased expression of MUC5AC mRNA] (PMID 31944254)
- RTKI cpd inhibits the reaction [the compound results in increased expression of MUC5AC mRNA] (PMID 22820758)
- RTKI cpd inhibits the reaction [[Smoke results in increased abundance of the compound] which results in increased expression of MUC5AC mRNA] (PMID 31944254)
- [Smoke results in increased abundance of the compound] which results in increased expression of and results in increased secretion of MUC5AC protein (PMID 31944254)
- [Smoke results in increased abundance of the compound] which results in increased expression of MUC5AC mRNA (PMID 31944254)
- TAPI-2 inhibits the reaction [the compound results in increased expression of MUC5AC mRNA] (PMID 22820758)
- TWS 119 inhibits the reaction [[Smoke results in increased abundance of the compound] which results in increased expression of MUC5AC mRNA] (PMID 31944254)
- [Air Pollutants results in increased abundance of the compound] which results in increased expression of MUC5B mRNA (PMID 37586242)
- [Air Pollutants results in increased abundance of the compound] which results in increased expression of MUC6 mRNA (PMID 37586242)
- [Air Pollutants results in increased abundance of the compound] which results in decreased expression of MUCL3 mRNA (PMID 26382838)
- [Air Pollutants results in increased abundance of the compound] which results in decreased expression of MUTYH mRNA (PMID 38156290)
- [[Gasoline co-treated with 1-Butanol] results in increased abundance of [the compound co-treated with Polycyclic Aromatic Hydrocarbons]] which results in decreased expression of MUTYH mRNA (PMID 29432896)
- [[Gasoline co-treated with isobutyl alcohol] results in increased abundance of [the compound co-treated with Polycyclic Aromatic Hydrocarbons]] which results in decreased expression of MVD mRNA (PMID 29432896)
- [Air Pollutants results in increased abundance of the compound] which results in decreased expression of MVK mRNA (PMID 38156290)
- [Air Pollutants results in increased abundance of the compound analog] which results in decreased expression of MVP mRNA (PMID 38156290)
- [Air Pollutants results in increased abundance of the compound] which results in decreased expression of MVP mRNA (PMID 38156290)
- [[Gasoline co-treated with 1-Butanol] results in increased abundance of [the compound co-treated with Polycyclic Aromatic Hydrocarbons]] which results in increased expression of MVP mRNA (PMID 29432896)
- [Vehicle Emissions results in increased abundance of the compound] which results in increased expression of MX1 mRNA (PMID 36877189)
- [Air Pollutants results in increased abundance of the compound analog] which results in increased expression of MXD1 mRNA (PMID 38156290)
- [Air Pollutants results in increased abundance of the compound] which results in increased expression of MXD1 mRNA (PMID 37586242, 38156290)
- [Air Pollutants results in increased abundance of the compound analog] which results in decreased expression of MXD3 mRNA (PMID 38156290)
- [Air Pollutants results in increased abundance of the compound] which results in decreased expression of MXD3 mRNA (PMID 38156290)
- [Air Pollutants results in increased abundance of the compound analog] which results in decreased expression of MXD4 mRNA (PMID 38156290)
- [Air Pollutants results in increased abundance of the compound] which results in decreased expression of MXD4 mRNA (PMID 38156290)
- [[Gasoline co-treated with 1-Butanol] results in increased abundance of [the compound co-treated with Polycyclic Aromatic Hydrocarbons]] which results in decreased expression of MXD4 mRNA (PMID 29432896)
- [Air Pollutants results in increased abundance of the compound] which results in increased expression of MXI1 mRNA (PMID 38200189)
- [Air Pollutants results in increased abundance of the compound] which results in decreased expression of MXRA7 mRNA (PMID 37586242)
- [[Gasoline co-treated with Ethanol] results in increased abundance of [the compound co-treated with Polycyclic Aromatic Hydrocarbons]] which results in decreased expression of MXRA7 mRNA (PMID 29432896)
- [Gasoline results in increased abundance of [the compound co-treated with Polycyclic Aromatic Hydrocarbons]] which results in decreased expression of MXRA7 mRNA (PMID 29432896)
- [Air Pollutants results in increased abundance of the compound] which results in decreased expression of MYADM mRNA (PMID 38156290)
- [[Gasoline co-treated with isobutyl alcohol] results in increased abundance of [the compound co-treated with Polycyclic Aromatic Hydrocarbons]] which results in increased expression of MYADM mRNA (PMID 29432896)

Compound: Particulate Matter (MeSH D052638)
